Text mining of the figure suggests these Homo sapiens genes: RASD1, USP8, CRH, EGFR, POMC

Caption: Hypothesized altered feedback control of the POMC gene promoter in cells having USP8 or RASD1 mutations (mut) versus wild type (wt). Contributing flux through pathway components and the effect of POMC (proopiomelanocortin gene) transcription are shown in cartoon form as small/medium/large arrow thicknesses. Pathway diagram is based on . (A) Signaling through the corticotropin-releasing hormone receptor (CRHR) in the context of intact feedback inhibition as indicated by active RASD1 and Gαi (red) allows for coordinated biosynthesis and secretion of ACTH. (B) USP8 mutation (green) allows for enhanced activity of the EGFR-recycling apparatus and thereby triggers stronger positive regulation of adenocorticotropic hormone (ACTH) production. (C) Signaling through the CRHR in the context of disrupted feedback inhibition as indicated by RASD1 and Gαi (white and disconnected from Gαs) may allow for dysregulated and increased secretion of ACTH. (D) Signaling schematic in the context of both USP8 and RASD1 mutation, showing the possible additive or synergistic effects downstream from extracellular signal-regulated kinase (ERK). AC, adenylyl cyclase; Ca2+, calcium; CaMKII, calmodulin-dependent protein kinase II; cAMP, cyclic adenosine monophosphate; PKA, protein kinase A; VDCC, voltage-dependent calcium channel.
Paper: Identification of a novel RASD1 somatic mutation in a USP8-mutated corticotroph adenoma. Andrew V. Uzilov, et al. Cold Spring Harb Mol Case Stud. 2017 May;3(3):a001602. PMC5411693, F6
Pathway figure: Hypothesized altered feedback control of the POMC gene promoter in cells having USP8 or RASD1 mutations (mut) versus wild type (wt)
